MNXR164945: [histone H3]-lysine(27) N-methyltransferase

Reaction: a [histone H3]-L-lysine-27 + S-adenosyl-L-methionine = a [histone H3] N6-methyl-L-lysine-27 + S-adenosyl-L-homocysteine + H(+)
Mass and charge balanced.
EC numbers: 2.1.1.369 ([histone H3]-lysine(27) N-methyltransferase)

The same reaction in each source database:
- MetaCyc RXN-20600: S-adenosyl-L-methionine + a [histone H3]-L-lysine-27 => S-adenosyl-L-homocysteine + a [histone H3] N6-methyl-L-lysine-27 + H+
